Gnb4 (MGI:MGI:104581)
GO-CAM causal activity model. Organism: Mus musculus.

Annotated activities:
- Gnb4 acts causally upstream of or within G protein-coupled receptor signaling pathway [PMID 1543505]
- Gnb4 has protein-containing complex binding [PMID 23209302]
Other statements:
- Gnb4 (part of heterotrimeric G-protein complex) [PMID 10570481]
- Gnb4 (part of heterotrimeric G-protein complex) [PMID 1543505]